Organism: Paenarthrobacter aurescens (strain TC1)

Sub-pathway: CO(2) and NH(3) from urea (urease route)
Step 1 of 1: Urease subunit gamma, gene ureA (AAur_0214), UniProt A1R1C3, EC 3.5.1.5
  urea + 2 H2O + H(+) = hydrogencarbonate + 2 NH4(+) [RHEA:20557]
  Location: Cytoplasm
  Evidence for the pathway: by sequence model
Step 1 of 1: Urease subunit beta, gene ureB (AAur_0215), UniProt A1R1C4, EC 3.5.1.5
  urea + 2 H2O + H(+) = hydrogencarbonate + 2 NH4(+) [RHEA:20557]
  Location: Cytoplasm
  Evidence for the pathway: by sequence model
Step 1 of 1: Urease subunit alpha, gene ureC (AAur_0216), UniProt A1R1C5, EC 3.5.1.5
  urea + 2 H2O + H(+) = hydrogencarbonate + 2 NH4(+) [RHEA:20557]
  Cofactors: Ni cation
  Location: Cytoplasm
  Evidence for the pathway: by sequence model

Pathway: urea degradation (nitrogen metabolism) in Paenarthrobacter aurescens (strain TC1).
